Reaction: 4 H(+) (MNXM1) + 4 a reduced cytochrome c2 (MNXM5156) + O2 (MNXM735438) = 4 an oxidized cytochrome c2 (MNXM5155) + 2 H2O (WATER)
Mass and charge balanced.
Compounds:
- H(+) (MNXM1; mnx:PROTON), H, charge 1, SMILES [H+]
- a reduced cytochrome c2 (MNXM5156; metacycM:Reduced-cytochromes-c2), C34H32FeN4O4S2*2, charge -2, SMILES [*]SC(C)C1=C(C)C2=CC3=C(C(C)S[*])C(C)=C4C=C5C(C)=C(CCC(=O)[O-])C6=[N+]5[Fe-2]5(N7C(=CC1=[N+]25)C(C)=C(CCC(=O)[O-])C7=C6)N43
- O2 (MNXM735438; chebi:15379), O2, charge 0, SMILES O=O
- an oxidized cytochrome c2 (MNXM5155; metacycM:Oxidized-cytochromes-c2), C34H32FeN4O4S2*2, charge -1, SMILES [*]SC(C)C1=C(C)C2=CC3=C(C(C)S[*])C(C)=C4C=C5C(C)=C(CCC(=O)[O-])C6=[N+]5[Fe-]5(N7C(=CC1=[N+]25)C(C)=C(CCC(=O)[O-])C7=C6)N43
- H2O (WATER; mnx:WATER), H2O, charge 0, SMILES [H]O[H]

The same reaction in each source database:
- KEGG: Oxygen + 4 Ferrocytochrome c2 <=> 4 Ferricytochrome c2 + 2 H2O
- ModelSEED: O2 + 4 Ferrocytochrome c2 = 2 H2O + 4 Ferricytochrome c2

Names: ferrocytochrome c2:oxygen oxidoreductase; Ferrocytochrome c2:oxygen oxidoreductase; R00082; R_Ferrocytochrome_c2_oxygen_oxidoreductase; R_R00082_p; nitrite reductase (NO-forming); cytochrome-c oxidase
EC numbers: 1.7.2.1 (nitrite reductase (NO-forming)); 1.9.3.1 (Transferred entry: 7.1.1.9); 7.1.1.9 (cytochrome-c oxidase)
Source identifiers: KEGG R00082, ModelSEED rxn05771, ModelSEED rxn31386
MetaNetX MNXR106381
